Enzyme: Frk
Species: Mus musculus
Database: iPTMnet
Note: the organism is that of the substrates

Substrates (phosphorylation sites) (1):
- Frk (fyn-related kinase): Y394 (UniProt); PMID 15186217
